LRP6+FZD9
Organism: Homo sapiens

Ligands in cell-cell communication lists:
- WNT1 (Proto-oncogene Wnt-1): listed by CellPhoneDB v5; Signaling by WNT; ligand-receptor; PMID 24532711
- WNT11 (Protein Wnt-11): listed by CellPhoneDB v5; Signaling by WNT; ligand-receptor; PMID 24532711
- WNT16 (Protein Wnt-16): listed by CellPhoneDB v5; Signaling by WNT; ligand-receptor; PMID 24532711
- WNT2 (Protein Wnt-2): listed by CellPhoneDB v5; Signaling by WNT; ligand-receptor; PMID 24532711
- WNT2B (Protein Wnt-2b): listed by CellPhoneDB v5; Signaling by WNT; ligand-receptor; PMID 24532711
- WNT3 (Proto-oncogene Wnt-3): listed by CellPhoneDB v5; Signaling by WNT; ligand-receptor; PMID 24532711
- WNT3A (Protein Wnt-3a): listed by CellPhoneDB v5; Signaling by WNT; ligand-receptor; PMID 24532711
- WNT4 (Protein Wnt-4): listed by CellPhoneDB v5; Signaling by WNT; ligand-receptor; PMID 24532711
- WNT5A (Protein Wnt-5a): listed by CellPhoneDB v5; Signaling by WNT; ligand-receptor; PMID 24532711
- WNT5B (Protein Wnt-5b): listed by CellPhoneDB v5; Signaling by WNT; ligand-receptor; PMID 24532711
- WNT6 (Protein Wnt-6): listed by CellPhoneDB v5; Signaling by WNT; ligand-receptor; PMID 24532711
- WNT7A (Protein Wnt-7a): listed by CellPhoneDB v5; Signaling by WNT; ligand-receptor; PMID 24532711
- WNT7B (Protein Wnt-7b): listed by CellPhoneDB v5; Signaling by WNT; ligand-receptor; PMID 24532711
- WNT8A (Protein Wnt-8a): listed by CellPhoneDB v5; Signaling by WNT; ligand-receptor; PMID 24532711
- WNT8B (Protein Wnt-8b): listed by CellPhoneDB v5; Signaling by WNT; ligand-receptor; PMID 24532711
- WNT9A (Protein Wnt-9a): listed by CellPhoneDB v5; Signaling by WNT; ligand-receptor; PMID 24532711
- WNT9B (Protein Wnt-9b): listed by CellPhoneDB v5; Signaling by WNT; ligand-receptor; PMID 24532711